Relations of Homo sapiens FBXO8 in Comparative Toxicogenomics Database, through Pathway Commons
Gene-to-gene relations here were derived automatically, often by joining two papers through a shared chemical. They need not mean that one gene acts on the other.

FBXO8 has its expression controlled by INS [PMID 28628672]; PPARA [PMID 19710929].
FBXO8 is affected by 14-Deoxy-11,12-didehydroandrographolide [PMID 22101062]; 17beta-estradiol [PMID 31614463]; 3-isobutyl-1-methyl-7H-xanthine [PMID 28628672]; Copper [PMID 20971185]; N(alpha)-methyl-L-tryptophan [PMID 31054353]; aflatoxin B1 [PMID 22100608, 27153756]; all-trans-retinoic acid [PMID 23724009]; atrazine [PMID 22378314]; bisphenol A [PMID 28628672]; cyclosporin A [PMID 25562108]; dexamethasone [PMID 28628672]; dicrotophos [PMID 28302478]; ethyl methanesulfonate [PMID 23649840]; formaldehyde [PMID 23649840]; hydrogen peroxide [PMID 18951874]; indometacin [PMID 28628672]; leflunomide [PMID 28988120]; methyl methanesulfonate [PMID 23649840]; naphthoquinone [PMID 23811387]; panobinostat [PMID 26733615]; pinosylvin [PMID 23333577]; pirinixic acid [PMID 19710929]; temozolomide [PMID 31758290]; theophylline [PMID 18951874]; urethane [PMID 28818685].
FBXO8 is affected by valproic acid [PMID 29154799].